A compound

Properties
- Formula: C15H20O
- Exact mass: 216.1514
- Mol weight: 216.32

This compound is Furanodiene.
KEGG compound C16959

Cross-references
- CAS: 19912-61-9
- PubChem: 96023446
- KNApSAcK: C00030330 C00039443
- NIKKAJI: J19.859E
